CYTH4 (Homo sapiens): relations recorded in Comparative Toxicogenomics Database
Gene-to-gene relations here were derived automatically, often by joining two papers through a shared chemical. They need not mean that one gene acts on the other.

CYTH4 is affected by 17beta-estradiol [PMID 31614463]; Arsenic [PMID 36861143]; CGP 52608 [PMID 28238834]; N(alpha)-methyl-L-tryptophan [PMID 31054353]; N,N,N',N'-tetrakis(2-pyridylmethyl)ethylenediamine [PMID 12756304]; N-Nitrosopyrrolidine [PMID 32234424]; aflatoxin B1 [PMID 30157460, 32234424]; aldehyde [PMID 25014914]; all-trans-retinoic acid [PMID 33167477]; amphotericin B [PMID 28534445]; aristolochic acid A [PMID 33212167]; benzo[a]pyrene [PMID 27901495, 30157460, 32234424]; benzo[e]pyrene [PMID 30157460]; butanal [PMID 26079696]; cisplatin [PMID 27594783]; clothianidin [PMID 31626844]; curcumin [PMID 17198877]; glycidyl methacrylate [PMID 36641056]; methapyrilene [PMID 30157460]; nickel atom [PMID 24768652]; paracetamol [PMID 26690555]; pentanal [PMID 26079696]; propanal [PMID 26079696]; silicon dioxide [PMID 25895662]; temozolomide [PMID 31758290].
CYTH4 is in a complex with RORA.